Possible Homo sapiens genes, matched automatically to the figure's text: IRF1, KLK15, AR, ABO, AN, POLL, COX8A

Caption: Reagents and reaction conditions: (i): H2SO4, HNO3, AcOH, 10°C, (ii): SOCl2, MeOH, refluxing, (iii): 3-Bromochloropropane, DMF, K2CO3, heat, (iv): KOH, MeOH, rt, (v): SOCl2, heat followed by addition of aq. NH3, (vi): Fe, NaCl, MeOH refluxing, (vii): HCOOH, 100°C, (viii): SOCl2, TEA, reflux followed by addition of substituted aniline in dioxane, (ix): Amine (XH) in DMF, 60°C.
Paper: Design, synthesis and evaluation of 4,7-disubstituted 8-methoxyquinazoline derivatives as potential cytotoxic agents targeting β-catenin/TCF4 signaling pathway. Kaushik Neogi, et al. Transl Oncol. 2022 May;19:101395. PMC8938628, S1
Pathway figure: Design, synthesis and evaluation of 4,7-disubstituted 8-methoxyquinazoline derivatives as potential cytotoxic agents targeting Beta-catenin/TCF4 signaling pathway
